Organism: Drosophila simulans (Fruit fly)

Sub-pathway: D-ribulose 5-phosphate from D-glucose 6-phosphate (oxidative stage)
Step 1 of 3: Glucose-6-phosphate 1-dehydrogenase, gene Zw, UniProt Q24625, EC 1.1.1.49
  D-glucose 6-phosphate + NADP(+) => 6-phospho-D-glucono-1,5-lactone + NADPH + H(+) [RHEA:15841]
  Location: Cytoplasm, cytosol
  Evidence for the pathway: by similarity
Step 3 of 3: 6-phosphogluconate dehydrogenase, decarboxylating, gene Pgd, UniProt P41573, EC 1.1.1.44
  6-phospho-D-gluconate + NADP(+) = D-ribulose 5-phosphate + CO2 + NADPH [RHEA:10116]
  Function: Catalyzes the oxidative decarboxylation of 6-phosphogluconate to ribulose 5-phosphate and CO(2), with concomitant reduction of NADP to NADPH.

Pathway: pentose phosphate pathway (carbohydrate degradation) in Drosophila simulans (Fruit fly).
